YSF3 (SGD:S000028509)
GO-CAM causal activity model. Organism: Saccharomyces cerevisiae S288C.

Annotated activities:
- YSF3 acts in spliceosomal complex assembly [PMID 16314500]
- YSF3 has no recorded molecular function [GO_REF:0000015]
Other statements:
- YSF3 (part of U2 snRNP) [PMID 16314500]